5-chloro-3-methyl-catechol degradation

Organisms with evidence: Cupriavidus pinatubonensis JMP134
Source: MetaCyc
The source copy stores no step order; order and directions below are inferred from shared metabolites.

Identifier: PWY-6102
Pathway class: Chloroaromatic Compound Degradation
Expected taxonomic range: Bacteria

Reactions in order:
1. 5-chloro-3-methylcatechol + oxygen => 2 H+ + 4-chloro-2-methyl-cis,cis-muconate (EC 1.13.11.M6; RXN-9902)
   enzyme: 5-chloro-3-methylcatechol 1,2-dioxygenase [Ralstonia eutropha], encoded by tfdC (Reut_D6466)
   enzyme: 5-chloro-3-methylcatechol 1,2-dioxygenase, gene not recorded (protein chlorocatechol 1,2-dioxygenase subunit)
2. 4-chloro-2-methyl-cis,cis-muconate + H+ <=> 2-(2-chloro-4-methyl-5-oxofuran-2-yl)acetate (EC 5.5.1.7; RXN-9905)
   enzyme: 4-chloro-2-methyl-cis,cis-muconate cycloisomerase [Ralstonia eutropha], encoded by tfdDI (Reut_D6465)
   enzyme: 4-chloro-2-methyl-cis,cis-muconate cycloisomerase, gene not recorded (protein chloromuconate cycloisomerase subunit)
3. 2-(2-chloro-4-methyl-5-oxofuran-2-yl)acetate => 2-methyl-cis-dienelactone + chloride + H+ (RXN-17091; spontaneous)
4. 2-(2-chloro-4-methyl-5-oxofuran-2-yl)acetate => 2-methyl-trans-dienelactone + chloride + H+ (RXN-9904; spontaneous)
   follows step 2

Genes (2): tfdC, tfdDI
